N(omega)-hydroxyarginine
Homo sapiens, Comparative Toxicogenomics Database, MeSH C068309

Effects on cell and tissue processes:
- [shuanghuang shengbai affects amino acid metabolic process] which affects the abundance of N(omega)-hydroxyarginine, in Lung, Cell Line, Tumor, Serum (PMID 36933457)
